Equation: a secondary alcohol + O2 = a ketone + H2O2
Left side:
- a secondary alcohol [secondary alcohol]: CHEBI:35681; formula CH2OR2, charge 0; SMILES *C(*)O
- O2 [dioxygen]: CHEBI:15379; formula O2, charge 0; SMILES O=O
Right side:
- a ketone [ketone]: CHEBI:17087; formula COR2, charge 0; SMILES [1*]C([2*])=O
- H2O2 [hydrogen peroxide]: CHEBI:16240; formula H2O2, charge 0; SMILES OO
Reaction SMILES (left to right): *C(*)O.O=O>>[1*]C([2*])=O.[H]OO[H]
Status: approved, chemically balanced.
General form of 3 reaction(s):
- (S)-lactate + O2 = pyruvate + H2O2 (RHEA:55868)
- 2-hydroxyoctadecanoate + O2 = 2-oxooctadecanoate + H2O2 (RHEA:68964)
- mandelate + O2 = phenylglyoxylate + H2O2 (RHEA:68968)

Enzyme classification: EC 1.1.3.18, secondary-alcohol oxidase
Gene Ontology function: GO:0033714 secondary-alcohol oxidase activity
Cross-references: MetaCyc SECONDARY-ALCOHOL-OXIDASE-RXN; KEGG R02277
Comment: Published in: Morita, M., Hamada, N., Sakai, K. and Watanabe, Y. Purification and properties of secondary alcohol oxidase from a strain of Pseudomonas. Agric. Biol. Chem. 43 (1979) 1225–1235. Sakai, K., Hamada, N. and Watanabe, Y. Separation of secondary alcohol oxidase and oxidized poly(vinyl alcohol) hydrolase by hydrophobic and dye-ligand chromatographies. Agric. Biol. Chem. 47 (1983) 153–155. Suzuki, T. Purification and some properties of polyvinyl alcohol-degrading enzyme produced by Pseudomonas O-3. Agric. Biol. Chem. 40 (1976) 497–504. Suzuki, T. Oxidation of secondary alcohols by polyvinyl alcohol-degrading enzyme produced by Pseudomonas O-3. Agric. Biol. Chem. 42 (1977) 1187–1194.
Rhea entry RHEA:23180.
